Source: MetaCyc pathway diagram

Processes:
1. SAM + ethanolamine => SAH + N-monomethylethanolamine + H+
   catalysed by: ethanolamine N-methyltransferase [cytoplasm] (needs or is activated by Mg2+ [cytoplasm]) (inhibited by ethanolamine [cytoplasm], Ca2+ [cytoplasm])
2. N-monomethylethanolamine + SAM => SAH + H+ + N-dimethylethanolamine
   catalysed by: ethanolamine N-methyltransferase
3. N-dimethylethanolamine + SAM => H+ + choline + SAH
   catalysed by: ethanolamine N-methyltransferase

Pathway name: choline biosynthesis II

Identifier: PWY-3542
